ubiquinol-9 biosynthesis (early decarboxylation) (MetaCyc pathway; reactions matched in BKMS-react)

1. solanesyl diphosphate + 4-hydroxybenzoate = diphosphate + 3-solanesyl-4-hydroxybenzoate
   enzyme: 4-hydroxybenzoate polyprenyltransferase (EC 2.5.1.39) [Homo sapiens COQ2, UBIAD1; Mus musculus Coq2, Ubiad1; Saccharomyces cerevisiae S288C COQ2; Escherichia coli K-12 ubiA; Arabidopsis thaliana PPT1]
   note: natural substrates
   ids: KEGG R07273; MetaCyc 2.5.1.39-RXN; BRENDA BS354017
2. S-adenosyl-L-methionine + 3-demethylubiquinol-9 = S-adenosyl-L-homocysteine + ubiquinol-9
   enzyme: 3-demethylubiquinol 3-O-methyltransferase (EC 2.1.1.64) [Homo sapiens COQ3; Mus musculus Coq3; Saccharomyces cerevisiae S288C COQ3; Escherichia coli K-12 ubiG; Arabidopsis thaliana COQ3]
   note: natural substrates
   ids: MetaCyc 2.1.1.64-RXN; BRENDA BS407328
3. S-adenosyl-L-methionine + 3-(all-trans-nonaprenyl)benzene-1,2-diol = H+ + 2-methoxy-6-(all-trans-nonaprenyl)phenol + S-adenosyl-L-homocysteine
   enzyme: 2-polyprenyl-6-hydroxyphenol methylase (EC 2.1.1.222) [Escherichia coli K-12 ubiG]
   note: natural substrates
   ids: MetaCyc RXN-9240
4. S-adenosyl-L-methionine + 2-methoxy-6-all trans-nonaprenyl-1,4-benzoquinol = H+ + 6-methoxy-3-methyl-2-all-trans-nonaprenyl-1,4-benzoquinol + S-adenosyl-L-homocysteine
   enzyme: 2-methoxy-6-polyprenyl-1,4-benzoquinol methylase (EC 2.1.1.201) [Homo sapiens COQ5; Mus musculus Coq5; Saccharomyces cerevisiae S288C COQ5; Escherichia coli K-12 ubiE; Arabidopsis thaliana COQ5]
   note: natural substrates
   ids: MetaCyc RXN-9242
5. 4-hydroxy-3-nonaprenylbenzoate + H+ = 2-nonaprenylphenol + CO2
   enzyme: 4-hydroxy-3-polyprenylbenzoate decarboxylase (EC 4.1.1.98) [Escherichia coli K-12 ubiD]
   note: natural substrates
   ids: MetaCyc RXN-9238
6. 2-nonaprenylphenol + dioxygen + NADPH + H+ = 3-(all-trans-nonaprenyl)benzene-1,2-diol + H2O + NADP+
   enzyme: 2-polyprenylphenol 6-hydroxylase (EC 1.14.13.240) [Escherichia coli K-12 ubiI]
   note: natural substrates
   ids: MetaCyc RXN-9239
7. 2-methoxy-6-(all-trans-nonaprenyl)phenol + dioxygen + NADPH + H+ = 2-methoxy-6-all trans-nonaprenyl-1,4-benzoquinol + H2O + NADP+
   enzyme:  (EC 1.14.13.M56)
   note: natural substrates
   ids: MetaCyc RXN-9241
8. 6-methoxy-3-methyl-2-all-trans-nonaprenyl-1,4-benzoquinol + dioxygen + reduced two electron carrier = 3-demethylubiquinol-9 + H2O + oxidized electron carrier
   enzyme: 3-demethoxyubiquinol 3-hydroxylase (EC 1.14.99.60) [Saccharomyces cerevisiae S288C CAT5; Escherichia coli K-12 ubiF]
   note: natural substrates, generic
   ids: MetaCyc RXN-9243
Gene names in square brackets are Swiss-Prot proteins with that EC number.